Diphosphate (Homo sapiens): relations recorded in Recon X
These relations were computed from reaction records, so a cited paper may support only one of the underlying steps.

Diphosphate is produced from NMN(-) [PMID 11027696, 11248244, 12574164]; triphosphate(5-) [PMID 14802382].
Diphosphate is used to produce ATP(4-); NMN(-); hydrogenphosphate [PMID 10542310, 15533045, 16300924]; proton [PMID 10542310, 15533045, 16300924].
Diphosphate reacts with (15Z)-tetracosenoyl-CoA [PMID 15292367]; (4Z,7Z,10Z,13Z,16Z)-docosapentaenoyl-CoA [PMID 15292367]; (4Z,7Z,10Z,13Z,16Z,19Z)-docosahexaenoyl-CoA [PMID 15292367]; (5Z,8Z,11Z,14Z,17Z)-icosapentaenoyl-CoA [PMID 15292367]; (6Z,9Z,12Z,15Z)-octadecatetraenoyl-CoA [PMID 15292367]; (6Z,9Z,12Z,15Z,18Z)-tetracosapentaenoyl-CoA [PMID 15292367]; (6Z,9Z,12Z,15Z,18Z,21Z)-tetracosahexaenoyl-CoA [PMID 15292367]; (7Z,10Z,13Z,16Z,19Z)-docosapentaenoyl-CoA [PMID 15292367]; (9Z,12Z,15Z,18Z)-tetracosatetraenoyl-CoA [PMID 15292367]; (9Z,12Z,15Z,18Z,21Z)-Tetracosaheptaenoyl-CoA [PMID 15292367]; 2'-deoxyguanosine 5'-monophosphate(2-) [PMID 15652174, 16752921, 17095758]; 3'-dephospho-CoA(2-); CMP-N-glycoloyl-beta-neuraminate(2-) [PMID 422125, 1577759, 4288894, 4803836, 9689047]; GDP-L-fucose(2-); GDP-alpha-D-mannose(2-) [PMID 8549746, 9451026, 10025667]; NAD(1-); UDP-D-galactose(2-) [PMID 1427861]; UDP-D-glucose(2-) [PMID 9119383]; acetoacetyl-CoA(4-) [PMID 12623130]; adenosine 5'-monophosphate [PMID 438652, 692402, 6173037, 6639941, 6778226, 8584017 and 12 more]; all-cis-icosa-8,11,14-trienoyl-CoA [PMID 15292367]; alpha-linolenoyl-CoA [PMID 9784915, 10479480, 15292367]; arachidonoyl-CoA(4-) [PMID 15292367]; chenodeoxycholoyl-CoA [PMID 438652, 6173037, 10749848, 10884298, 15026425]; choloyl-CoA(4-) [PMID 438652, 10749848, 10884298].
Diphosphate reacts with coenzyme A(4-) [PMID 11980911]; deamido-NAD(+) [PMID 12574164, 14516279]; deoxycholoyl-CoA(4-) [PMID 6639941]; gamma-linolenoyl-CoA(4-) [PMID 15292367]; glycolithocholate [PMID 11980911]; hexacosanoyl-CoA [PMID 15292367]; icosanoyl-CoA [PMID 15292367]; lipoyl-AMP(1-) [PMID 10103005]; nicotinate D-ribonucleotide(2-) [PMID 17604275]; orotidine 5'-phosphate(3-) [PMID 3279416, 6574608, 6893554, 9042911]; palmitoleoyl-CoA(4-) [PMID 8584017, 9784915, 10479480]; phytanoyl-CoA(4-); presqualene diphosphate(3-) [PMID 1527001, 7864626, 8509416, 11108725, 17180682]; propanoyl-AMP [PMID 1924964, 2009071, 2884217, 7341659, 10843999]; squalene [PMID 1527001, 7864626, 8509416, 10449533]; taurolithocholate [PMID 11980911]; tetracosanoyl-CoA [PMID 15292367]; trans-2-octadecenoyl-CoA [PMID 15292367].